MNXR201005: reaction in the MetaNetX namespace

Reaction: 3-O-{beta-D-galactosyl-(1->3)-[N-acetyl-beta-D-glucosaminyl-(1->6)]-N-acetyl-alpha-D-galactosaminyl}-L-seryl-[protein] (MNXM1090886) + 3'-phosphoadenylyl sulfate (MNXM1104555) = adenosine 3',5'-bisphosphate (MNXM1103458) + 3-O-{beta-D-galactosyl-(1->3)-[6-O-sulfo-N-acetyl-beta-D-glucosaminyl-(1->6)]-N-acetyl-alpha-D-galactosaminyl}-L-seryl-[protein] (MNXM1563247)
Not balanced or not checked.

The same reaction in each source database:
- Rhea 67868: 3-O-{beta-D-galactosyl-(1->3)-[N-acetyl-beta-D-glucosaminyl-(1->6)]-N-acetyl-alpha-D-galactosaminyl}-L-seryl-[protein] + 3'-phosphoadenylyl sulfate = 3-O-{beta-D-galactosyl-(1->3)-[6-O-sulfo-N-acetyl-beta-D-glucosaminyl-(1->6)]-N-acetyl-alpha-D-galactosaminyl}-L-seryl-[protein] + adenosine 3',5'-bisphosphate + H(+)
